KCNC3 mutation
KEGG variant 3748v1, Homo sapiens
Type: 
Gene: KCNC3  voltage-gated potassium channel KCNC3 isoform 1

## Variations
- mutations; OmimVar: 176264

## Networks
- Spinocerebellar ataxia (nt06462)

## Diseases
- Spinocerebellar ataxia (SCA) (H00063)

## References
- Gallego-Iradi C et al. KCNC3(R420H), a K(+) channel mutation causative in spinocerebellar ataxia 13 displays aberrant intracellular trafficking. Neurobiol Dis 71:270-9 (2014) doi:10.1016/j.nbd.2014.08.020
- Subramony SH et al. Comprehensive phenotype of the p.Arg420his allelic form of spinocerebellar ataxia type 13. Cerebellum 12:932-6 (2013) doi:10.1007/s12311-013-0507-6
- Waters MF et al. Mutations in voltage-gated potassium channel KCNC3 cause degenerative and developmental central nervous system phenotypes. Nat Genet 38:447-51 (2006) doi:10.1038/ng1758
- Parolin Schnekenberg R et al. De novo point mutations in patients diagnosed with ataxic cerebral palsy. Brain 138:1817-32 (2015) doi:10.1093/brain/awv117
